# NPPA
Organism: Homo sapiens
Identifier: P01160
Protein name: Natriuretic peptides A

Regulation collected from pathway and interaction resources:
NPR1 (Atrial natriuretic peptide receptor 1) acts on NPPA [CellCall, HINT, HPMR, HPRD, PhosphoPoint, SPIKE; PMID 12547834, 1660465, 15911069, 16713569]
Signalling regulators without a cited paper, each activates NPPA: ABCC8, AKT1, ATF2, AVP, CORIN, EDN1, FGF1, FOS, JUND, MAP3K20, MAPK8, MYOCD, NFATC1, NR3C1, PKN1, PNOC, UTS2 [Wang]; LPAR3 [Cui2007, Wang]
Signalling regulators without a cited paper, each inhibits NPPA: ADCYAP1, JARID2, NKX2-5, NPPC [Wang]
NKX2-5 (Homeobox protein Nkx-2.5) induces transcription of NPPA [ExTRI, NTNU.Curated; PMID 10075728, 11042197, 11555635, 12023302, 12392994, 12408979, 12692125, 14573514, 14757752, 15158141, 15542826, 15972800, 17468179, 17544441, 17584735, 17927564, 18444963, 20167925, 21930795, 8756621, 9278441, 9312027, 9584153]
GATA4 (Transcription factor GATA-4) induces transcription of NPPA [ARACNe-GTEx, ExTRI, GEREDB, NTNU.Curated, TFactS, TRRUST, DoRothEA confidence A; PMID 10075728, 10330176, 11382775, 11994297, 14573514, 15542826, 16603706, 17584735, 19546173, 20384792, 20874724, 20931527, 9312027, 9584153]
FOSB+JUN complex represses transcription of NPPA [ExTRI, GEREDB, NTNU.Curated, TRRUST; PMID 12729799, 1530876, 15961069, 16690042, 19538471, 7721415, 8417355, 8507443, 9295358, 9403552]
FOSB+JUNB complex represses transcription of NPPA [ExTRI, GEREDB, NTNU.Curated, TRRUST; PMID 12729799, 1530876, 15961069, 16690042, 19538471, 7721415, 8417355, 8507443, 9295358, 9403552]
FOSB+JUND complex represses transcription of NPPA [ExTRI, GEREDB, NTNU.Curated, TRRUST; PMID 12729799, 1530876, 15961069, 16690042, 19538471, 7721415, 8417355, 8507443, 9295358, 9403552]
FOSL1+JUN complex represses transcription of NPPA [ExTRI, GEREDB, NTNU.Curated, TRRUST; PMID 12729799, 1530876, 15961069, 16690042, 19538471, 7721415, 8417355, 8507443, 9295358, 9403552]
FOSL1+JUNB complex represses transcription of NPPA [ExTRI, GEREDB, NTNU.Curated, TRRUST; PMID 12729799, 1530876, 15961069, 16690042, 19538471, 7721415, 8417355, 8507443, 9295358, 9403552]
FOSL1+JUND complex represses transcription of NPPA [ExTRI, GEREDB, NTNU.Curated, TRRUST; PMID 12729799, 1530876, 15961069, 16690042, 19538471, 7721415, 8417355, 8507443, 9295358, 9403552]
FOSL2+JUN complex represses transcription of NPPA [ExTRI, GEREDB, NTNU.Curated, TRRUST; PMID 12729799, 1530876, 15961069, 16690042, 19538471, 7721415, 8417355, 8507443, 9295358, 9403552]
FOSL2+JUNB complex represses transcription of NPPA [ExTRI, GEREDB, NTNU.Curated, TRRUST; PMID 12729799, 1530876, 15961069, 16690042, 19538471, 7721415, 8417355, 8507443, 9295358, 9403552]
FOSL2+JUND complex represses transcription of NPPA [ExTRI, GEREDB, NTNU.Curated, TRRUST; PMID 12729799, 1530876, 15961069, 16690042, 19538471, 7721415, 8417355, 8507443, 9295358, 9403552]
FOS+JUN complex represses transcription of NPPA [ExTRI, GEREDB, NTNU.Curated, TRRUST; PMID 12729799, 1530876, 15961069, 16690042, 19538471, 7721415, 8417355, 8507443, 9295358, 9403552]
FOS+JUNB complex represses transcription of NPPA [ExTRI, GEREDB, NTNU.Curated, TRRUST; PMID 12729799, 1530876, 15961069, 16690042, 19538471, 7721415, 8417355, 8507443, 9295358, 9403552]
FOS+JUND complex represses transcription of NPPA [ExTRI, GEREDB, NTNU.Curated, TRRUST; PMID 12729799, 1530876, 15961069, 16690042, 19538471, 7721415, 8417355, 8507443, 9295358, 9403552]
JUN complex represses transcription of NPPA [ExTRI, GEREDB, NTNU.Curated, TRRUST; PMID 12729799, 1530876, 15961069, 16690042, 19538471, 7721415, 8417355, 8507443, 9295358, 9403552]
JUNB complex represses transcription of NPPA [ExTRI, GEREDB, NTNU.Curated, TRRUST; PMID 12729799, 1530876, 15961069, 16690042, 19538471, 7721415, 8417355, 8507443, 9295358, 9403552]
JUNB+JUND complex represses transcription of NPPA [ExTRI, GEREDB, NTNU.Curated, TRRUST; PMID 12729799, 1530876, 15961069, 16690042, 19538471, 7721415, 8417355, 8507443, 9295358, 9403552]
JUND complex represses transcription of NPPA [ExTRI, GEREDB, NTNU.Curated, TRRUST; PMID 12729799, 1530876, 15961069, 16690042, 19538471, 7721415, 8417355, 8507443, 9295358, 9403552]
JUN+JUNB complex represses transcription of NPPA [ExTRI, GEREDB, NTNU.Curated, TRRUST; PMID 12729799, 1530876, 15961069, 16690042, 19538471, 7721415, 8417355, 8507443, 9295358, 9403552]
JUN+JUND complex represses transcription of NPPA [ExTRI, GEREDB, NTNU.Curated, TRRUST; PMID 12729799, 1530876, 15961069, 16690042, 19538471, 7721415, 8417355, 8507443, 9295358, 9403552]
JUN (Transcription factor Jun) induces transcription of NPPA [ExTRI, GEREDB, NTNU.Curated, RegNetwork, TRED, DoRothEA confidence D; PMID 12729799, 1530876, 15961069, 16690042, 8417355, 8507443, 9295358]
TBX5 (T-box transcription factor TBX5) induces transcription of NPPA [ExTRI, JASPAR, SIGNOR, TRRUST, DoRothEA confidence A; PMID 11555635, 14573514, 14978031, 15158141, 17468179, 17584735, 18451335]
FOS (Protein c-Fos) represses transcription of NPPA [ExTRI, GEREDB, NTNU.Curated, RegNetwork, TRED, TRRUST, DoRothEA confidence A; PMID 1530876, 19538471, 7721415, 8417355, 9403552]
HAND2 (Heart- and neural crest derivatives-expressed protein 2) induces transcription of NPPA [ExTRI, TRRUST, DoRothEA confidence D; PMID 11994297, 12392994, 15485823, 15486975]
REST (RE1-silencing transcription factor) represses transcription of NPPA [ExTRI, GEREDB, NTNU.Curated, TFactS; PMID 11238943, 17011572, 17371849, 21199191]
SRF (Serum response factor) induces transcription of NPPA [ExTRI, NTNU.Curated; PMID 11158291, 16597624, 17468179, 9295358]
NR3C1 (Glucocorticoid receptor) induces transcription of NPPA [ExTRI, GEREDB, NTNU.Curated; PMID 1835978, 8780246, 9171949]
JARID2 (Protein Jumonji) represses transcription of NPPA [ExTRI, SIGNOR, TRRUST; PMID 15542826, 18805276]
SP1 (Transcription factor Sp1) induces transcription of NPPA [ExTRI, NTNU.Curated; PMID 20874724, 9295358]
TBX2 (T-box transcription factor TBX2) represses transcription of NPPA [ExTRI, GEREDB, GOA; PMID 12023302, 15459098]
ANKRD1 (Ankyrin repeat domain-containing protein 1) represses transcription of NPPA [SIGNOR, TRRUST; PMID 18273862]
CAMTA1 (Calmodulin-binding transcription activator 1) induces transcription of NPPA [SIGNOR; PMID 21857646]
JUND (Transcription factor JunD) represses transcription of NPPA [ExTRI, NTNU.Curated; PMID 16690042]
KLF4 (Krueppel-like factor 4) represses transcription of NPPA [ExTRI, GEREDB, NTNU.Curated; PMID 19729022]
LEF1 (Lymphoid enhancer-binding factor 1) induces transcription of NPPA [ExTRI, NTNU.Curated; PMID 19799869]
MYOG (Myogenin) induces transcription of NPPA [ExTRI, GEREDB, NTNU.Curated; PMID 20384792]
NKX2-2 (Homeobox protein Nkx-2.2) induces transcription of NPPA [TRRUST, DoRothEA confidence D; PMID 14573514]
STAT3 (Signal transducer and activator of transcription 3) induces transcription of NPPA [ExTRI, NTNU.Curated; PMID 18537819]
ZIC3 (Zinc finger protein ZIC 3) induces transcription of NPPA [ExTRI, GEREDB, NTNU.Curated, TRRUST, DoRothEA confidence D; PMID 17468179]
Binding partners, no direction known: UBQLN4 [HPRD, SPIKE; PMID 16713569]

Intercellular roles and location: ecm, extracellular, intracellular, ligand, secreted